Entamoeba histolytica and pathogenesis: A calcium connection
Entamoeba histolytica and pathogenesis: A calcium connection. Mrigya Babuta, et al. PLoS Pathog. 2020 May;16(5):e1008214. PMC7205191, Fig 1

Model summarizes the possible pathways of intracellular calcium dynamics after stimulus. The activation of receptor/channel leads to release of calcium from the ER-like structures into the cytosol. Second messengers such as Ins(1,4,5)P3 helps in the release of the internal Ca2+ pool in the cytosol. CaBPs, calpain-like protein, Ca2+-nucleotidase, CaM kinases, and other proteins modulates these Ca2+ signals into cellular response. Later on, Ca2+ is sequestered back into the internal sources by Ca2+-ATPase pumps such as SERCA and PMCA, which are located on the membrane of ER-like structures and in vacuoles, respectively. CCXs and SPCAs are other pumps localized on the vesicles of many organisms. Dotted arrows (in red) show the speculated Ca2+ ion flow. Because of the lack of evidence, it is difficult to speculate on the localization of different pumps on the vesicles, and the schematic diagram has been simplified for clarity. CaBP, Ca2+-binding protein; CaM kinases, Ca2+ modulated protein kinases; CCX, Ca2+/cation exchanger; ER, endoplasmic reticulum; Ins(1,4,5)P3, inositol 1,4,5-triphosphate; PMCA, plasma membrane Ca2+-ATPase; SER, smooth endoplasmic reticulum; SERCA, sarco/endoplasmic reticulum ATPase; SPCA, secretory pathway calcium ATPase.
